MNXR150434: teasterone,reduced-flavoprotein:oxygen oxidoreductase (lactone-forming)

Reaction: 7-oxateasterone + Oxidized flavoprotein + H2O = Reduced flavoprotein + O2 + teasterone
Not balanced or not checked.
EC numbers: 1.14.14.-

The same reaction in each source database:
- ModelSEED rxn14166 (teasterone,reduced-flavoprotein:oxygen oxidoreductase (lactone-forming); R08840; teasterone,reduced-flavoprotein:oxygen oxidoreductase(lactone-forming)): O2 + Reduced flavoprotein + Teasterone = H2O + Oxidized flavoprotein + 7-Oxateasterone
